A biochemical reaction

[Equation]
Theophylline + NADH + H+ + Oxygen <=> 1-Methylxanthine + NAD+ + Formaldehyde + H2O

[Compounds]
* H2O (C00001, H2O)
* NAD+ (C00003, C21H28N7O14P2)
* NADH (C00004, C21H29N7O14P2)
* Oxygen (C00007, O2)
* Formaldehyde (C00067, CH2O)
* H+ (C00080, H)
* Theophylline (C07130, C7H8N4O2)
* 1-Methylxanthine (C16358, C6H6N4O2)

[Substrate-product pairs]
* NAD+ / NADH (RC00001)
* Theophylline / 1-Methylxanthine (RC00334)
* Formaldehyde / Theophylline (RC01797)

[Pathways]
* Caffeine metabolism (map00232)
* Metabolic pathways (map01100)
* Biosynthesis of secondary metabolites (map01110)
* Microbial metabolism in diverse environments (map01120)

Name of this reaction: theophylline:oxygen oxidoreductase (N3-demethylating)
KEGG reaction R07975

[Enzymes]
* methylxanthine N3-demethylase (EC 1.14.13.179)

[Orthologs]
* methylxanthine N3-demethylase (ndmB, K21723)
